Pinidine
KEGG compound C10165
Also called: Piperidine, 2-methyl-6-(1-propenyl)-, (2R-(2alpha,6alpha(E)))-; (-)-Pinidine

Properties:
  Formula: C9H17N
  Exact mass: 139.1361
  Mol weight: 139.24

Pathways:
  Biosynthesis of alkaloids derived from terpenoid and polyketide (map01066)

Classification:
  Phytochemical compounds > Alkaloids > Alkaloids derived by amination reactions > Acetate derived alkaloids

Cross-references:
  CAS: 501-02-0
  PubChem: 12351
  KNApSAcK: C00002064
  NIKKAJI: J12.240H J586.527A
